Organism: Escherichia coli K-12
EC: 6.2.1.22

## Function
Involved in [citrate (pro-3S)-lyase] ligase activity. Acetylation of prosthetic group (2-(5''-phosphoribosyl)- 3'-dephosphocoenzyme-A) of the gamma subunit of citrate lyase.

## Reactions catalysed
[a holo citrate lyase acyl-carrier protein] + Adenosine triphosphate + Acetic acid => Adenosine monophosphate + Pyrophosphate + an acetyl-[holo citrate lyase acyl-carrier protein]

Enzyme or complex: citrate lyase synthetase ([Citrate [pro-3S]-lyase] ligase, citC, UniProt P77390)